CBV protocol
Homo sapiens, Comparative Toxicogenomics Database, MeSH C038959

CBV protocol results in increased expression of protein:
- BCL2 (PMID 8781438)

Interactions in context:
- BCL2 protein results in decreased susceptibility to CBV protocol (PMID 8781438)
